Relations of Homo sapiens PSME2 in Comparative Toxicogenomics Database, through Pathway Commons
Pathway Commons computed the links between genes from records about chemicals. Many just mean that two genes share a chemical or a treatment in the cited papers.

PSME2 has its state changed by OGA.
PSME2 is affected by Arsenic Trioxide [PMID 25419056]; CGP 52608 [PMID 28238834]; FR900359 [PMID 37730182]; N-benzyloxycarbonyl-L-leucyl-L-leucyl-L-leucinal [PMID 31806706]; all-trans-retinoic acid [PMID 15498508, 17218384]; aristolochic acid A [PMID 33212167]; bisphenol A [PMID 37567409]; cisplatin [PMID 27392435]; cobalt dichloride [PMID 19376846]; copper(II) sulfate [PMID 19549813]; coumestrol [PMID 19167446]; deguelin [PMID 33512557]; diuron [PMID 35967413]; doxorubicin [PMID 29803840]; enzyme inhibitor [PMID 23301498]; hydrogen peroxide [PMID 20044591, 34581912]; ivermectin [PMID 32959892]; nickel atom [PMID 24768652, 25583101]; ochratoxin A [PMID 26861962]; paracetamol [PMID 26690555]; perfluorononanoic acid [PMID 32588087]; ribonucleotide; rotenone [PMID 23186747, 33512557]; sodium arsenite [PMID 29361514, 36586010]; tamibarotene [PMID 15498508].
PSME2 is in a complex with RORA.